MPC2
Organism: Homo sapiens

Complexes listed under this subunit:
1. Mitochondrial pyruvate carrier complex, testis variant: MPC2, MPC1L [ComplexPortal; PMID 35278701, 14755292, 27317664]
2. Mitochondrial pyruvate carrier complex: MPC2, MPC1 [ComplexPortal, PDB, hu.MAP3; PMID 32403431, 14755292, 37366179; PDB:9mnz, PDB:9mny, PDB:9mo0, PDB:9knx, PDB:8yw9, PDB:9kny, PDB:8yw6, PDB:9knw]